1-menaphthyl sulfate
Rattus, Comparative Toxicogenomics Database, MeSH C008348

Interactions in context:
- GSTT2 protein affects the metabolism of 1-menaphthyl sulfate (PMID 8645195)
